L-valine biosynthesis in Dechloromonas aromatica (strain RCB)

Class: Amino-acid biosynthesis

Sub-pathway: L-valine from pyruvate
Step 2 of 4: Ketol-acid reductoisomerase (NADP(+)), gene ilvC (Daro_3073), UniProt Q47BH8, EC 1.1.1.86
  (2R)-2,3-dihydroxy-3-methylbutanoate + NADP(+) = (2S)-2-acetolactate + NADPH + H(+) [RHEA:22068]
  (2R,3R)-2,3-dihydroxy-3-methylpentanoate + NADP(+) = (S)-2-ethyl-2-hydroxy-3-oxobutanoate + NADPH + H(+) [RHEA:13493]
  Cofactors: Mg(2+)
  Function: Involved in the biosynthesis of branched-chain amino acids (BCAA). Catalyzes an alkyl-migration followed by a ketol-acid reduction of (S)-2-acetolactate (S2AL) to yield (R)-2,3-dihydroxy-isovalerate. In the isomerase reaction, S2AL is rearranged via a Mg-dependent methyl migration to produce 3-hydroxy-3-methyl-2-ketobutyrate (HMKB). In the reductase reaction, this 2-ketoacid undergoes a metal-dependent reduction by NADPH to yield (R)-2,3-dihydroxy-isovalerate.
  Evidence for the pathway: by sequence model
Step 3 of 4: Dihydroxy-acid dehydratase, gene ilvD (Daro_0302), UniProt Q47JC0, EC 4.2.1.9
  (2R)-2,3-dihydroxy-3-methylbutanoate => 3-methyl-2-oxobutanoate + H2O [RHEA:24809]
  (2R,3R)-2,3-dihydroxy-3-methylpentanoate => (S)-3-methyl-2-oxopentanoate + H2O [RHEA:27694]
  Cofactors: [2Fe-2S] cluster, Mg(2+)
  Evidence for the pathway: by sequence model
